A compound

[Properties]
- Formula: C16H23N3O8
- Exact mass: 385.1485
- Mol weight: 385.37

[Reactions]
- 4-(Methylnitrosamino)-1-(3-pyridyl)-1-butanol + UDP-glucuronate <=> this compound + UDP (R09426, EC 2.4.1.17)

[Pathways]
- Metabolism of xenobiotics by cytochrome P450 (map00980)
- Chemical carcinogenesis - DNA adducts (map05204)

The compound described above: 4-(Methylnitrosamino)-1-(3-pyridyl)-1-butanol glucuronide
KEGG compound C19605
Also called: NNAL-O-glucuronide

[Cross-references]
- CAS: 131119-04-5
- PubChem: 124490274
- ChEBI: 82591
